ModelSEED biochemistry: EC 3.6.3 (part 2 of 11)

925 reactions.

H2O [inside] + ATP [inside] + 1-(9Z-hexadecenoyl)-2-(9Z,12Z,15Z-octadecatrienoyl)-sn-glycero-3-phosphocholine [inside] => ADP [inside] + Phosphate [inside] + H+ [inside] + 1-(9Z-hexadecenoyl)-2-(9Z,12Z,15Z-octadecatrienoyl)-sn-glycero-3-phosphocholine [outside]
  Mg2+-ATPase, rxn18239; EC 3.6.3.1; dG'0 -6.3 +/- 0.1 kcal/mol (eQuilibrator); MetaCyc 3.6.3.1-RXN; also called ATP phosphohydrolase (phospholipid-flipping); aminophospholipid-transporting ATPase; flippase; phospholipid-translocating ATPase
H2O [inside] + ATP [inside] + 1-18:0-2-18:1-phosphatidylcholine [inside] => ADP [inside] + Phosphate [inside] + H+ [inside] + 1-18:0-2-18:1-phosphatidylcholine [outside]
  Mg2+-ATPase, rxn18240; EC 3.6.3.1; dG'0 -6.3 +/- 0.1 kcal/mol (eQuilibrator); MetaCyc 3.6.3.1-RXN; also called ATP phosphohydrolase (phospholipid-flipping); aminophospholipid-transporting ATPase; flippase; phospholipid-translocating ATPase
H2O [inside] + ATP [inside] + 1-18:0-2-18:2-phosphatidylcholine [inside] => ADP [inside] + Phosphate [inside] + H+ [inside] + 1-18:0-2-18:2-phosphatidylcholine [outside]
  Mg2+-ATPase, rxn18241; EC 3.6.3.1; dG'0 -6.3 +/- 0.1 kcal/mol (eQuilibrator); MetaCyc 3.6.3.1-RXN; also called ATP phosphohydrolase (phospholipid-flipping); aminophospholipid-transporting ATPase; flippase; phospholipid-translocating ATPase
H2O [inside] + ATP [inside] + 1-18:0-2-18:3-phosphatidylcholine [inside] => ADP [inside] + Phosphate [inside] + H+ [inside] + 1-18:0-2-18:3-phosphatidylcholine [outside]
  Mg2+-ATPase, rxn18242; EC 3.6.3.1; dG'0 -6.3 +/- 0.1 kcal/mol (eQuilibrator); MetaCyc 3.6.3.1-RXN; also called ATP phosphohydrolase (phospholipid-flipping); aminophospholipid-transporting ATPase; flippase; phospholipid-translocating ATPase
H2O [inside] + ATP [inside] + 1-Hexadecanoyl-2-(9Z-octadecenoyl)-sn-glycero-3-phosphoethanolamine [inside] => ADP [inside] + Phosphate [inside] + H+ [inside] + 1-Hexadecanoyl-2-(9Z-octadecenoyl)-sn-glycero-3-phosphoethanolamine [outside]
  Mg2+-ATPase, rxn18243; EC 3.6.3.1; dG'0 -6.3 +/- 0.1 kcal/mol (eQuilibrator); MetaCyc 3.6.3.1-RXN; also called ATP phosphohydrolase (phospholipid-flipping); aminophospholipid-transporting ATPase; flippase; phospholipid-translocating ATPase
H2O [inside] + ATP [inside] + 1-16:0-2-18:2-phosphatidylethanolamine [inside] => ADP [inside] + Phosphate [inside] + H+ [inside] + 1-16:0-2-18:2-phosphatidylethanolamine [outside]
  Mg2+-ATPase, rxn18244; EC 3.6.3.1; dG'0 -6.3 +/- 0.1 kcal/mol (eQuilibrator); MetaCyc 3.6.3.1-RXN; also called ATP phosphohydrolase (phospholipid-flipping); aminophospholipid-transporting ATPase; flippase; phospholipid-translocating ATPase
H2O [inside] + ATP [inside] + 1-16:0-2-18:3-phosphatidylethanolamine [inside] => ADP [inside] + Phosphate [inside] + H+ [inside] + 1-16:0-2-18:3-phosphatidylethanolamine [outside]
  Mg2+-ATPase, rxn18245; EC 3.6.3.1; dG'0 -6.3 +/- 0.1 kcal/mol (eQuilibrator); MetaCyc 3.6.3.1-RXN; also called ATP phosphohydrolase (phospholipid-flipping); aminophospholipid-transporting ATPase; flippase; phospholipid-translocating ATPase
H2O [inside] + ATP [inside] + 1-(9Z-hexadecenoyl)-2-(9Z,12Z-octadecadienoyl)-sn-glycero-3-phosphoethanolamine [inside] => ADP [inside] + Phosphate [inside] + H+ [inside] + 1-(9Z-hexadecenoyl)-2-(9Z,12Z-octadecadienoyl)-sn-glycero-3-phosphoethanolamine [outside]
  Mg2+-ATPase, rxn18246; EC 3.6.3.1; dG'0 -6.3 +/- 0.1 kcal/mol (eQuilibrator); MetaCyc 3.6.3.1-RXN; also called ATP phosphohydrolase (phospholipid-flipping); aminophospholipid-transporting ATPase; flippase; phospholipid-translocating ATPase
H2O [inside] + ATP [inside] + 1-(9Z-hexadecenoyl)-2-(9Z,12Z,15Z-octadecatrienoyl)-sn-glycero-3-phosphoethanolamine [inside] => ADP [inside] + Phosphate [inside] + H+ [inside] + 1-(9Z-hexadecenoyl)-2-(9Z,12Z,15Z-octadecatrienoyl)-sn-glycero-3-phosphoethanolamine [outside]
  Mg2+-ATPase, rxn18247; EC 3.6.3.1; dG'0 -6.3 +/- 0.1 kcal/mol (eQuilibrator); MetaCyc 3.6.3.1-RXN; also called ATP phosphohydrolase (phospholipid-flipping); aminophospholipid-transporting ATPase; flippase; phospholipid-translocating ATPase
H2O [inside] + ATP [inside] + 1-18:0-2-18:1-phosphatidylethanolamine [inside] => ADP [inside] + Phosphate [inside] + H+ [inside] + 1-18:0-2-18:1-phosphatidylethanolamine [outside]
  Mg2+-ATPase, rxn18248; EC 3.6.3.1; dG'0 -6.3 +/- 0.1 kcal/mol (eQuilibrator); MetaCyc 3.6.3.1-RXN; also called ATP phosphohydrolase (phospholipid-flipping); aminophospholipid-transporting ATPase; flippase; phospholipid-translocating ATPase
H2O [inside] + ATP [inside] + 1-18:0-2-18:2-phosphatidylethanolamine [inside] => ADP [inside] + Phosphate [inside] + H+ [inside] + 1-18:0-2-18:2-phosphatidylethanolamine [outside]
  Mg2+-ATPase, rxn18249; EC 3.6.3.1; dG'0 -6.3 +/- 0.1 kcal/mol (eQuilibrator); MetaCyc 3.6.3.1-RXN; also called ATP phosphohydrolase (phospholipid-flipping); aminophospholipid-transporting ATPase; flippase; phospholipid-translocating ATPase
H2O [inside] + ATP [inside] + 1,2-(9Z-octadecenoyl)-sn-glycero-3-phosphoethanolamine [inside] => ADP [inside] + Phosphate [inside] + H+ [inside] + 1,2-(9Z-octadecenoyl)-sn-glycero-3-phosphoethanolamine [outside]
  Mg2+-ATPase, rxn18250; EC 3.6.3.1; dG'0 -6.3 +/- 0.1 kcal/mol (eQuilibrator); MetaCyc 3.6.3.1-RXN; also called ATP phosphohydrolase (phospholipid-flipping); aminophospholipid-transporting ATPase; flippase; phospholipid-translocating ATPase
H2O [inside] + ATP [inside] + 1-18:0-2-18:3-phosphatidylethanolamine [inside] => ADP [inside] + Phosphate [inside] + H+ [inside] + 1-18:0-2-18:3-phosphatidylethanolamine [outside]
  Mg2+-ATPase, rxn18251; EC 3.6.3.1; dG'0 -6.3 +/- 0.1 kcal/mol (eQuilibrator); MetaCyc 3.6.3.1-RXN; also called ATP phosphohydrolase (phospholipid-flipping); aminophospholipid-transporting ATPase; flippase; phospholipid-translocating ATPase
H2O [inside] + ATP [inside] + 1-(9Z-octadecenoyl)-2-(9Z,12Z-octadecadienoyl)-sn-glycero-3-phosphoethanolamine [inside] => ADP [inside] + Phosphate [inside] + H+ [inside] + 1-(9Z-octadecenoyl)-2-(9Z,12Z-octadecadienoyl)-sn-glycero-3-phosphoethanolamine [outside]
  Mg2+-ATPase, rxn18252; EC 3.6.3.1; dG'0 -6.3 +/- 0.1 kcal/mol (eQuilibrator); MetaCyc 3.6.3.1-RXN; also called ATP phosphohydrolase (phospholipid-flipping); aminophospholipid-transporting ATPase; flippase; phospholipid-translocating ATPase
H2O [inside] + ATP [inside] + 1,2-(9Z,12Z-octadecadienoyl)-sn-glycero-3-phosphoethanolamine [inside] => ADP [inside] + Phosphate [inside] + H+ [inside] + 1,2-(9Z,12Z-octadecadienoyl)-sn-glycero-3-phosphoethanolamine [outside]
  Mg2+-ATPase, rxn18253; EC 3.6.3.1; dG'0 -6.3 +/- 0.1 kcal/mol (eQuilibrator); MetaCyc 3.6.3.1-RXN; also called ATP phosphohydrolase (phospholipid-flipping); aminophospholipid-transporting ATPase; flippase; phospholipid-translocating ATPase
H2O [inside] + ATP [inside] + 1-(9Z-octadecenoyl)-2-(9Z,12Z,15Z-octadecatrienoyl)-sn-glycero-3-phosphoethanolamine [inside] => ADP [inside] + Phosphate [inside] + H+ [inside] + 1-(9Z-octadecenoyl)-2-(9Z,12Z,15Z-octadecatrienoyl)-sn-glycero-3-phosphoethanolamine [outside]
  Mg2+-ATPase, rxn18254; EC 3.6.3.1; dG'0 -6.3 +/- 0.1 kcal/mol (eQuilibrator); MetaCyc 3.6.3.1-RXN; also called ATP phosphohydrolase (phospholipid-flipping); aminophospholipid-transporting ATPase; flippase; phospholipid-translocating ATPase
H2O [inside] + ATP [inside] + 1-(9Z,12Z-octadecadienoyl)-2-(9Z,12Z,15Z-octadecatrienoyl)-sn-glycero-3-phosphoethanolamine [inside] => ADP [inside] + Phosphate [inside] + H+ [inside] + 1-(9Z,12Z-octadecadienoyl)-2-(9Z,12Z,15Z-octadecatrienoyl)-sn-glycero-3-phosphoethanolamine [outside]
  Mg2+-ATPase, rxn18255; EC 3.6.3.1; dG'0 -6.3 +/- 0.1 kcal/mol (eQuilibrator); MetaCyc 3.6.3.1-RXN; also called ATP phosphohydrolase (phospholipid-flipping); aminophospholipid-transporting ATPase; flippase; phospholipid-translocating ATPase
H2O [inside] + ATP [inside] + 1,2-(9Z,12Z,15Z-octadecatrienoyl)-sn-glycero-3-phosphoethanolamine [inside] => ADP [inside] + Phosphate [inside] + H+ [inside] + 1,2-(9Z,12Z,15Z-octadecatrienoyl)-sn-glycero-3-phosphoethanolamine [outside]
  Mg2+-ATPase, rxn18256; EC 3.6.3.1; dG'0 -6.3 +/- 0.1 kcal/mol (eQuilibrator); MetaCyc 3.6.3.1-RXN; also called ATP phosphohydrolase (phospholipid-flipping); aminophospholipid-transporting ATPase; flippase; phospholipid-translocating ATPase
H2O [inside] + ATP [inside] + 1-Hexadecanoyl-2-(9Z-octadecenoyl)-sn-glycero-3-phospho-1'-myo- inositol [inside] => ADP [inside] + Phosphate [inside] + H+ [inside] + 1-Hexadecanoyl-2-(9Z-octadecenoyl)-sn-glycero-3-phospho-1'-myo- inositol [outside]
  Mg2+-ATPase, rxn18257; EC 3.6.3.1; dG'0 -6.3 +/- 0.1 kcal/mol (eQuilibrator); MetaCyc 3.6.3.1-RXN; also called ATP phosphohydrolase (phospholipid-flipping); aminophospholipid-transporting ATPase; flippase; phospholipid-translocating ATPase
H2O [inside] + ATP [inside] + 1-16:0-2-18:2-phosphatidylinositol [inside] => ADP [inside] + Phosphate [inside] + H+ [inside] + 1-16:0-2-18:2-phosphatidylinositol [outside]
  Mg2+-ATPase, rxn18258; EC 3.6.3.1; dG'0 -6.3 +/- 0.1 kcal/mol (eQuilibrator); MetaCyc 3.6.3.1-RXN; also called ATP phosphohydrolase (phospholipid-flipping); aminophospholipid-transporting ATPase; flippase; phospholipid-translocating ATPase
H2O [inside] + ATP [inside] + 1-16:0-2-18:3-phosphatidylinositol [inside] => ADP [inside] + Phosphate [inside] + H+ [inside] + 1-16:0-2-18:3-phosphatidylinositol [outside]
  Mg2+-ATPase, rxn18259; EC 3.6.3.1; dG'0 -6.3 +/- 0.1 kcal/mol (eQuilibrator); MetaCyc 3.6.3.1-RXN; also called ATP phosphohydrolase (phospholipid-flipping); aminophospholipid-transporting ATPase; flippase; phospholipid-translocating ATPase
H2O [inside] + ATP [inside] + 1-(9Z-hexadecenoyl)-2-(9Z,12Z,15Z-octadecatrienoyl)-sn-glycero-3-phospho-(1'-myo-inositol) [inside] => ADP [inside] + Phosphate [inside] + H+ [inside] + 1-(9Z-hexadecenoyl)-2-(9Z,12Z,15Z-octadecatrienoyl)-sn-glycero-3-phospho-(1'-myo-inositol) [outside]
  Mg2+-ATPase, rxn18260; EC 3.6.3.1; dG'0 -6.3 +/- 0.1 kcal/mol (eQuilibrator); MetaCyc 3.6.3.1-RXN; also called ATP phosphohydrolase (phospholipid-flipping); aminophospholipid-transporting ATPase; flippase; phospholipid-translocating ATPase
H2O [inside] + ATP [inside] + 1-18:0-2-18:1-phosphatidylinositol [inside] => ADP [inside] + Phosphate [inside] + H+ [inside] + 1-18:0-2-18:1-phosphatidylinositol [outside]
  Mg2+-ATPase, rxn18261; EC 3.6.3.1; dG'0 -6.3 +/- 0.1 kcal/mol (eQuilibrator); MetaCyc 3.6.3.1-RXN; also called ATP phosphohydrolase (phospholipid-flipping); aminophospholipid-transporting ATPase; flippase; phospholipid-translocating ATPase
H2O [inside] + ATP [inside] + 1-18:0-2-18:2-phosphatidylinositol [inside] => ADP [inside] + Phosphate [inside] + H+ [inside] + 1-18:0-2-18:2-phosphatidylinositol [outside]
  Mg2+-ATPase, rxn18262; EC 3.6.3.1; dG'0 -6.3 +/- 0.1 kcal/mol (eQuilibrator); MetaCyc 3.6.3.1-RXN; also called ATP phosphohydrolase (phospholipid-flipping); aminophospholipid-transporting ATPase; flippase; phospholipid-translocating ATPase
H2O [inside] + ATP [inside] + 1-18:0-2-18:3-phosphatidylinositol [inside] => ADP [inside] + Phosphate [inside] + H+ [inside] + 1-18:0-2-18:3-phosphatidylinositol [outside]
  Mg2+-ATPase, rxn18263; EC 3.6.3.1; dG'0 -6.3 +/- 0.1 kcal/mol (eQuilibrator); MetaCyc 3.6.3.1-RXN; also called ATP phosphohydrolase (phospholipid-flipping); aminophospholipid-transporting ATPase; flippase; phospholipid-translocating ATPase
H2O [inside] + ATP [inside] + 1-(9Z-octadecenoyl)-2-(9Z,12Z-octadecadienoyl)-sn-glycero-3-phospho-(1'-myo-inositol) [inside] => ADP [inside] + Phosphate [inside] + H+ [inside] + 1-(9Z-octadecenoyl)-2-(9Z,12Z-octadecadienoyl)-sn-glycero-3-phospho-(1'-myo-inositol) [outside]
  Mg2+-ATPase, rxn18264; EC 3.6.3.1; dG'0 -6.3 +/- 0.1 kcal/mol (eQuilibrator); MetaCyc 3.6.3.1-RXN; also called ATP phosphohydrolase (phospholipid-flipping); aminophospholipid-transporting ATPase; flippase; phospholipid-translocating ATPase
H2O [inside] + ATP [inside] + 1,2-(9Z,12Z-octadecadienoyl)-sn-glycero-3-phospho-(1'-myo-inositol) [inside] => ADP [inside] + Phosphate [inside] + H+ [inside] + 1,2-(9Z,12Z-octadecadienoyl)-sn-glycero-3-phospho-(1'-myo-inositol) [outside]
  Mg2+-ATPase, rxn18265; EC 3.6.3.1; dG'0 -6.3 +/- 0.1 kcal/mol (eQuilibrator); MetaCyc 3.6.3.1-RXN; also called ATP phosphohydrolase (phospholipid-flipping); aminophospholipid-transporting ATPase; flippase; phospholipid-translocating ATPase
H2O [inside] + ATP [inside] + 1-(9Z-octadecenoyl)-2-(9Z,12Z,15Z-octadecatrienoyl)-sn-glycero-3-phospho-(1'-myo-inositol) [inside] => ADP [inside] + Phosphate [inside] + H+ [inside] + 1-(9Z-octadecenoyl)-2-(9Z,12Z,15Z-octadecatrienoyl)-sn-glycero-3-phospho-(1'-myo-inositol) [outside]
  Mg2+-ATPase, rxn18266; EC 3.6.3.1; dG'0 -6.3 +/- 0.1 kcal/mol (eQuilibrator); MetaCyc 3.6.3.1-RXN; also called ATP phosphohydrolase (phospholipid-flipping); aminophospholipid-transporting ATPase; flippase; phospholipid-translocating ATPase
H2O [inside] + ATP [inside] + 1-(9Z,12Z-octadecadienoyl)-2-(9Z,12Z,15Z-octadecatrienoyl)-sn-glycero-3-phospho-(1'-myo-inositol) [inside] => ADP [inside] + Phosphate [inside] + H+ [inside] + 1-(9Z,12Z-octadecadienoyl)-2-(9Z,12Z,15Z-octadecatrienoyl)-sn-glycero-3-phospho-(1'-myo-inositol) [outside]
  Mg2+-ATPase, rxn18267; EC 3.6.3.1; dG'0 -6.3 +/- 0.1 kcal/mol (eQuilibrator); MetaCyc 3.6.3.1-RXN; also called ATP phosphohydrolase (phospholipid-flipping); aminophospholipid-transporting ATPase; flippase; phospholipid-translocating ATPase
H2O [inside] + ATP [inside] + 1,2-(9Z,12Z,15Z-octadecatrienoyl)-sn-glycero-3-phospho-(1'-myo-inositol) [inside] => ADP [inside] + Phosphate [inside] + H+ [inside] + 1,2-(9Z,12Z,15Z-octadecatrienoyl)-sn-glycero-3-phospho-(1'-myo-inositol) [outside]
  Mg2+-ATPase, rxn18268; EC 3.6.3.1; dG'0 -6.3 +/- 0.1 kcal/mol (eQuilibrator); MetaCyc 3.6.3.1-RXN; also called ATP phosphohydrolase (phospholipid-flipping); aminophospholipid-transporting ATPase; flippase; phospholipid-translocating ATPase
H2O [inside] + ATP [inside] + 1-Hexadecanoyl-2-(9Z-octadecenoyl)-sn-glycero-3-phosphoserine [inside] => ADP [inside] + Phosphate [inside] + H+ [inside] + 1-Hexadecanoyl-2-(9Z-octadecenoyl)-sn-glycero-3-phosphoserine [outside]
  Mg2+-ATPase, rxn18269; EC 3.6.3.1; dG'0 -6.3 +/- 0.1 kcal/mol (eQuilibrator); MetaCyc 3.6.3.1-RXN; also called ATP phosphohydrolase (phospholipid-flipping); aminophospholipid-transporting ATPase; flippase; phospholipid-translocating ATPase
H2O [inside] + ATP [inside] + 1-16:0-2-18:2-phosphatidylserine [inside] => ADP [inside] + Phosphate [inside] + H+ [inside] + 1-16:0-2-18:2-phosphatidylserine [outside]
  Mg2+-ATPase, rxn18270; EC 3.6.3.1; dG'0 -6.3 +/- 0.1 kcal/mol (eQuilibrator); MetaCyc 3.6.3.1-RXN; also called ATP phosphohydrolase (phospholipid-flipping); aminophospholipid-transporting ATPase; flippase; phospholipid-translocating ATPase
H2O [inside] + ATP [inside] + 1-16:0-2-18:3-phosphatidylserine [inside] => ADP [inside] + Phosphate [inside] + H+ [inside] + 1-16:0-2-18:3-phosphatidylserine [outside]
  Mg2+-ATPase, rxn18271; EC 3.6.3.1; dG'0 -6.3 +/- 0.1 kcal/mol (eQuilibrator); MetaCyc 3.6.3.1-RXN; also called ATP phosphohydrolase (phospholipid-flipping); aminophospholipid-transporting ATPase; flippase; phospholipid-translocating ATPase
H2O [inside] + ATP [inside] + 1-(9Z-hexadecenoyl)-2-(9Z,12Z,15Z-octadecatrienoyl)-sn-glycero-3-phosphoserine [inside] => ADP [inside] + Phosphate [inside] + H+ [inside] + 1-(9Z-hexadecenoyl)-2-(9Z,12Z,15Z-octadecatrienoyl)-sn-glycero-3-phosphoserine [outside]
  Mg2+-ATPase, rxn18272; EC 3.6.3.1; dG'0 -6.3 +/- 0.1 kcal/mol (eQuilibrator); MetaCyc 3.6.3.1-RXN; also called ATP phosphohydrolase (phospholipid-flipping); aminophospholipid-transporting ATPase; flippase; phospholipid-translocating ATPase
H2O [inside] + ATP [inside] + 1-18:0-2-18:1-phosphatidylserine [inside] => ADP [inside] + Phosphate [inside] + H+ [inside] + 1-18:0-2-18:1-phosphatidylserine [outside]
  Mg2+-ATPase, rxn18273; EC 3.6.3.1; dG'0 -6.3 +/- 0.1 kcal/mol (eQuilibrator); MetaCyc 3.6.3.1-RXN; also called ATP phosphohydrolase (phospholipid-flipping); aminophospholipid-transporting ATPase; flippase; phospholipid-translocating ATPase
H2O [inside] + ATP [inside] + 1-18:0-2-18:2-phosphatidylserine [inside] => ADP [inside] + Phosphate [inside] + H+ [inside] + 1-18:0-2-18:2-phosphatidylserine [outside]
  Mg2+-ATPase, rxn18274; EC 3.6.3.1; dG'0 -6.3 +/- 0.1 kcal/mol (eQuilibrator); MetaCyc 3.6.3.1-RXN; also called ATP phosphohydrolase (phospholipid-flipping); aminophospholipid-transporting ATPase; flippase; phospholipid-translocating ATPase
H2O [inside] + ATP [inside] + 1-(9Z-octadecenoyl)-2-(9Z,12Z-octadecadienoyl)-sn-glycero-3-phosphoserine [inside] => ADP [inside] + Phosphate [inside] + H+ [inside] + 1-(9Z-octadecenoyl)-2-(9Z,12Z-octadecadienoyl)-sn-glycero-3-phosphoserine [outside]
  Mg2+-ATPase, rxn18275; EC 3.6.3.1; dG'0 -6.3 +/- 0.1 kcal/mol (eQuilibrator); MetaCyc 3.6.3.1-RXN; also called ATP phosphohydrolase (phospholipid-flipping); aminophospholipid-transporting ATPase; flippase; phospholipid-translocating ATPase
H2O [inside] + ATP [inside] + 1-18:0-2-18:3-phosphatidylserine [inside] => ADP [inside] + Phosphate [inside] + H+ [inside] + 1-18:0-2-18:3-phosphatidylserine [outside]
  Mg2+-ATPase, rxn18276; EC 3.6.3.1; dG'0 -6.3 +/- 0.1 kcal/mol (eQuilibrator); MetaCyc 3.6.3.1-RXN; also called ATP phosphohydrolase (phospholipid-flipping); aminophospholipid-transporting ATPase; flippase; phospholipid-translocating ATPase
H2O [inside] + ATP [inside] + 1,2-(9Z,12Z-octadecadienoyl)-sn-glycero-3-phosphoserine [inside] => ADP [inside] + Phosphate [inside] + H+ [inside] + 1,2-(9Z,12Z-octadecadienoyl)-sn-glycero-3-phosphoserine [outside]
  Mg2+-ATPase, rxn18277; EC 3.6.3.1; dG'0 -6.3 +/- 0.1 kcal/mol (eQuilibrator); MetaCyc 3.6.3.1-RXN; also called ATP phosphohydrolase (phospholipid-flipping); aminophospholipid-transporting ATPase; flippase; phospholipid-translocating ATPase
H2O [inside] + ATP [inside] + 1-(9Z,12Z-octadecadienoyl)-2-(9Z,12Z,15Z-octadecatrienoyl)-sn-glycero-3-phosphoserine [inside] => ADP [inside] + Phosphate [inside] + H+ [inside] + 1-(9Z,12Z-octadecadienoyl)-2-(9Z,12Z,15Z-octadecatrienoyl)-sn-glycero-3-phosphoserine [outside]
  Mg2+-ATPase, rxn18278; EC 3.6.3.1; dG'0 -6.3 +/- 0.1 kcal/mol (eQuilibrator); MetaCyc 3.6.3.1-RXN; also called ATP phosphohydrolase (phospholipid-flipping); aminophospholipid-transporting ATPase; flippase; phospholipid-translocating ATPase
H2O [inside] + ATP [inside] + 1,2-(9Z,12Z,15Z-octadecatrienoyl)-sn-glycero-3-phosphoserine [inside] => ADP [inside] + Phosphate [inside] + H+ [inside] + 1,2-(9Z,12Z,15Z-octadecatrienoyl)-sn-glycero-3-phosphoserine [outside]
  Mg2+-ATPase, rxn18279; EC 3.6.3.1; dG'0 -6.3 +/- 0.1 kcal/mol (eQuilibrator); MetaCyc 3.6.3.1-RXN; also called ATP phosphohydrolase (phospholipid-flipping); aminophospholipid-transporting ATPase; flippase; phospholipid-translocating ATPase
H2O [inside] + ATP [inside] + 1-Palmitoylglycerophosphocholine [inside] => ADP [inside] + Phosphate [inside] + H+ [inside] + 1-Palmitoylglycerophosphocholine [outside]
  Mg2+-ATPase, rxn18280; EC 3.6.3.1; dG'0 -6.3 +/- 0.1 kcal/mol (eQuilibrator); MetaCyc 3.6.3.1-RXN; also called ATP phosphohydrolase (phospholipid-flipping); aminophospholipid-transporting ATPase; flippase; phospholipid-translocating ATPase
H2O [inside] + ATP [inside] + 1-(9Z-hexadecenoyl)-sn-glycero-3-phosphocholine [inside] => ADP [inside] + Phosphate [inside] + H+ [inside] + 1-(9Z-hexadecenoyl)-sn-glycero-3-phosphocholine [outside]
  Mg2+-ATPase, rxn18281; EC 3.6.3.1; dG'0 -6.3 +/- 0.1 kcal/mol (eQuilibrator); MetaCyc 3.6.3.1-RXN; also called ATP phosphohydrolase (phospholipid-flipping); aminophospholipid-transporting ATPase; flippase; phospholipid-translocating ATPase
H2O [inside] + ATP [inside] + 1-18:0-lysoPC [inside] => ADP [inside] + Phosphate [inside] + H+ [inside] + 1-18:0-lysoPC [outside]
  Mg2+-ATPase, rxn18282; EC 3.6.3.1; dG'0 -6.3 +/- 0.1 kcal/mol (eQuilibrator); MetaCyc 3.6.3.1-RXN; also called ATP phosphohydrolase (phospholipid-flipping); aminophospholipid-transporting ATPase; flippase; phospholipid-translocating ATPase
H2O [inside] + ATP [inside] + 1-Oleoylglycerophosphocholine [inside] => ADP [inside] + Phosphate [inside] + H+ [inside] + 1-Oleoylglycerophosphocholine [outside]
  Mg2+-ATPase, rxn18283; EC 3.6.3.1; dG'0 -6.3 +/- 0.1 kcal/mol (eQuilibrator); MetaCyc 3.6.3.1-RXN; also called ATP phosphohydrolase (phospholipid-flipping); aminophospholipid-transporting ATPase; flippase; phospholipid-translocating ATPase
H2O [inside] + ATP [inside] + 1-Linoleoylglycerophosphocholine [inside] => ADP [inside] + Phosphate [inside] + H+ [inside] + 1-Linoleoylglycerophosphocholine [outside]
  Mg2+-ATPase, rxn18284; EC 3.6.3.1; dG'0 -6.3 +/- 0.1 kcal/mol (eQuilibrator); MetaCyc 3.6.3.1-RXN; also called ATP phosphohydrolase (phospholipid-flipping); aminophospholipid-transporting ATPase; flippase; phospholipid-translocating ATPase
H2O [inside] + ATP [inside] + 1-(9Z,12Z,15Z-octadecatrienoyl)-sn-glycero-3-phosphocholine [inside] => ADP [inside] + Phosphate [inside] + H+ [inside] + 1-(9Z,12Z,15Z-octadecatrienoyl)-sn-glycero-3-phosphocholine [outside]
  Mg2+-ATPase, rxn18285; EC 3.6.3.1; dG'0 -6.3 +/- 0.1 kcal/mol (eQuilibrator); MetaCyc 3.6.3.1-RXN; also called ATP phosphohydrolase (phospholipid-flipping); aminophospholipid-transporting ATPase; flippase; phospholipid-translocating ATPase
H2O [inside] + ATP [inside] + 1-16:0-lysoPE [inside] => ADP [inside] + Phosphate [inside] + H+ [inside] + 1-16:0-lysoPE [outside]
  Mg2+-ATPase, rxn18286; EC 3.6.3.1; dG'0 -6.3 +/- 0.1 kcal/mol (eQuilibrator); MetaCyc 3.6.3.1-RXN; also called ATP phosphohydrolase (phospholipid-flipping); aminophospholipid-transporting ATPase; flippase; phospholipid-translocating ATPase
H2O [inside] + ATP [inside] + 1-(9Z-hexadecenoyl)-sn-glycero-3-phosphoethanolamine [inside] => ADP [inside] + Phosphate [inside] + H+ [inside] + 1-(9Z-hexadecenoyl)-sn-glycero-3-phosphoethanolamine [outside]
  Mg2+-ATPase, rxn18287; EC 3.6.3.1; dG'0 -6.3 +/- 0.1 kcal/mol (eQuilibrator); MetaCyc 3.6.3.1-RXN; also called ATP phosphohydrolase (phospholipid-flipping); aminophospholipid-transporting ATPase; flippase; phospholipid-translocating ATPase
H2O [inside] + ATP [inside] + 1-(9Z-octadecenoyl)-sn-glycero-3-phosphoethanolamine [inside] => ADP [inside] + Phosphate [inside] + H+ [inside] + 1-(9Z-octadecenoyl)-sn-glycero-3-phosphoethanolamine [outside]
  Mg2+-ATPase, rxn18288; EC 3.6.3.1; dG'0 -6.3 +/- 0.1 kcal/mol (eQuilibrator); MetaCyc 3.6.3.1-RXN; also called ATP phosphohydrolase (phospholipid-flipping); aminophospholipid-transporting ATPase; flippase; phospholipid-translocating ATPase
H2O [inside] + ATP [inside] + 1-(9Z,12Z-octadecadienoyl)-sn-glycero-3-phosphoethanolamine [inside] => ADP [inside] + Phosphate [inside] + H+ [inside] + 1-(9Z,12Z-octadecadienoyl)-sn-glycero-3-phosphoethanolamine [outside]
  Mg2+-ATPase, rxn18289; EC 3.6.3.1; dG'0 -6.3 +/- 0.1 kcal/mol (eQuilibrator); MetaCyc 3.6.3.1-RXN; also called ATP phosphohydrolase (phospholipid-flipping); aminophospholipid-transporting ATPase; flippase; phospholipid-translocating ATPase
H2O [inside] + ATP [inside] + 1-(9Z,12Z,15Z-octadecatrienoyl)-sn-glycero-3-phosphoethanolamine [inside] => ADP [inside] + Phosphate [inside] + H+ [inside] + 1-(9Z,12Z,15Z-octadecatrienoyl)-sn-glycero-3-phosphoethanolamine [outside]
  Mg2+-ATPase, rxn18290; EC 3.6.3.1; dG'0 -6.3 +/- 0.1 kcal/mol (eQuilibrator); MetaCyc 3.6.3.1-RXN; also called ATP phosphohydrolase (phospholipid-flipping); aminophospholipid-transporting ATPase; flippase; phospholipid-translocating ATPase
H2O [inside] + ATP [inside] + 2-16:0-lysoPG [inside] => ADP [inside] + Phosphate [inside] + H+ [inside] + 2-16:0-lysoPG [outside]
  Mg2+-ATPase, rxn18291; EC 3.6.3.1; dG'0 -6.3 +/- 0.1 kcal/mol (eQuilibrator); MetaCyc 3.6.3.1-RXN; also called ATP phosphohydrolase (phospholipid-flipping); aminophospholipid-transporting ATPase; flippase; phospholipid-translocating ATPase
H2O [inside] + ATP [inside] + 2-(3E-hexadecenoyl)-sn-glycero-3-phospho-(1'-sn-glycerol) [inside] => ADP [inside] + Phosphate [inside] + H+ [inside] + 2-(3E-hexadecenoyl)-sn-glycero-3-phospho-(1'-sn-glycerol) [outside]
  Mg2+-ATPase, rxn18292; EC 3.6.3.1; dG'0 -6.3 +/- 0.1 kcal/mol (eQuilibrator); MetaCyc 3.6.3.1-RXN; also called ATP phosphohydrolase (phospholipid-flipping); aminophospholipid-transporting ATPase; flippase; phospholipid-translocating ATPase
H2O [inside] + ATP [inside] + 1-(9Z-octadecenoyl)-sn-glycero-3-phospho-(1'-sn-glycerol) [inside] => ADP [inside] + Phosphate [inside] + H+ [inside] + 1-(9Z-octadecenoyl)-sn-glycero-3-phospho-(1'-sn-glycerol) [outside]
  Mg2+-ATPase, rxn18293; EC 3.6.3.1; dG'0 -6.3 +/- 0.1 kcal/mol (eQuilibrator); MetaCyc 3.6.3.1-RXN; also called ATP phosphohydrolase (phospholipid-flipping); aminophospholipid-transporting ATPase; flippase; phospholipid-translocating ATPase
H2O [inside] + ATP [inside] + 1-(9Z,12Z-octadecadienoyl)-sn-glycero-3-phospho-(1'-sn-glycerol) [inside] => ADP [inside] + Phosphate [inside] + H+ [inside] + 1-(9Z,12Z-octadecadienoyl)-sn-glycero-3-phospho-(1'-sn-glycerol) [outside]
  Mg2+-ATPase, rxn18294; EC 3.6.3.1; dG'0 -6.3 +/- 0.1 kcal/mol (eQuilibrator); MetaCyc 3.6.3.1-RXN; also called ATP phosphohydrolase (phospholipid-flipping); aminophospholipid-transporting ATPase; flippase; phospholipid-translocating ATPase
H2O [inside] + ATP [inside] + 1-(9Z,12Z,15Z-octadecatrienoyl)-sn-glycero-3-phospho-(1'-sn-glycerol) [inside] => ADP [inside] + Phosphate [inside] + H+ [inside] + 1-(9Z,12Z,15Z-octadecatrienoyl)-sn-glycero-3-phospho-(1'-sn-glycerol) [outside]
  Mg2+-ATPase, rxn18295; EC 3.6.3.1; dG'0 -6.3 +/- 0.1 kcal/mol (eQuilibrator); MetaCyc 3.6.3.1-RXN; also called ATP phosphohydrolase (phospholipid-flipping); aminophospholipid-transporting ATPase; flippase; phospholipid-translocating ATPase
H2O [inside] + ATP [inside] + 1-(9Z,12Z,15Z-octadecatrienoyl)-2-hexadecanoyl-sn-glycero-3-phosphate [inside] => ADP [inside] + Phosphate [inside] + H+ [inside] + 1-(9Z,12Z,15Z-octadecatrienoyl)-2-hexadecanoyl-sn-glycero-3-phosphate [outside]
  Mg2+-ATPase, rxn18296; EC 3.6.3.1; dG'0 -6.3 +/- 0.1 kcal/mol (eQuilibrator); MetaCyc 3.6.3.1-RXN; also called ATP phosphohydrolase (phospholipid-flipping); aminophospholipid-transporting ATPase; flippase; phospholipid-translocating ATPase
H2O [inside] + ATP [inside] + 1-(9Z,12Z-octadecadienoyl)-2-(7Z-hexadecenoyl)-sn-glycero-3-phosphate [inside] => ADP [inside] + Phosphate [inside] + H+ [inside] + 1-(9Z,12Z-octadecadienoyl)-2-(7Z-hexadecenoyl)-sn-glycero-3-phosphate [outside]
  Mg2+-ATPase, rxn18297; EC 3.6.3.1; dG'0 -6.3 +/- 0.1 kcal/mol (eQuilibrator); MetaCyc 3.6.3.1-RXN; also called ATP phosphohydrolase (phospholipid-flipping); aminophospholipid-transporting ATPase; flippase; phospholipid-translocating ATPase
H2O [inside] + ATP [inside] + 1-(9Z,12Z,15Z-octadecatrienoyl)-2-(7Z-hexadecenoyl)-sn-glycero-3-phosphate [inside] => ADP [inside] + Phosphate [inside] + H+ [inside] + 1-(9Z,12Z,15Z-octadecatrienoyl)-2-(7Z-hexadecenoyl)-sn-glycero-3-phosphate [outside]
  Mg2+-ATPase, rxn18298; EC 3.6.3.1; dG'0 -6.3 +/- 0.1 kcal/mol (eQuilibrator); MetaCyc 3.6.3.1-RXN; also called ATP phosphohydrolase (phospholipid-flipping); aminophospholipid-transporting ATPase; flippase; phospholipid-translocating ATPase
H2O [inside] + ATP [inside] + 1-20:0-2-18:2-phosphatidylcholine [inside] => ADP [inside] + Phosphate [inside] + H+ [inside] + 1-20:0-2-18:2-phosphatidylcholine [outside]
  Mg2+-ATPase, rxn18299; EC 3.6.3.1; dG'0 -6.3 +/- 0.1 kcal/mol (eQuilibrator); MetaCyc 3.6.3.1-RXN; also called ATP phosphohydrolase (phospholipid-flipping); aminophospholipid-transporting ATPase; flippase; phospholipid-translocating ATPase
H2O [inside] + ATP [inside] + 1-(11Z-eicosenoyl)-2-(9Z,12Z-octadecadienoyl)-sn-glycero-3-phosphocholine [inside] => ADP [inside] + Phosphate [inside] + H+ [inside] + 1-(11Z-eicosenoyl)-2-(9Z,12Z-octadecadienoyl)-sn-glycero-3-phosphocholine [outside]
  Mg2+-ATPase, rxn18300; EC 3.6.3.1; dG'0 -6.3 +/- 0.1 kcal/mol (eQuilibrator); MetaCyc 3.6.3.1-RXN; also called ATP phosphohydrolase (phospholipid-flipping); aminophospholipid-transporting ATPase; flippase; phospholipid-translocating ATPase
H2O [inside] + ATP [inside] + 1-20:0-2-18:3-phosphatidylcholine [inside] => ADP [inside] + Phosphate [inside] + H+ [inside] + 1-20:0-2-18:3-phosphatidylcholine [outside]
  Mg2+-ATPase, rxn18301; EC 3.6.3.1; dG'0 -6.3 +/- 0.1 kcal/mol (eQuilibrator); MetaCyc 3.6.3.1-RXN; also called ATP phosphohydrolase (phospholipid-flipping); aminophospholipid-transporting ATPase; flippase; phospholipid-translocating ATPase
H2O [inside] + ATP [inside] + 1-(11Z-eicosenoyl)-2-(9Z,12Z,15Z-octadecatrienoyl)-sn-glycero-3-phosphocholine [inside] => ADP [inside] + Phosphate [inside] + H+ [inside] + 1-(11Z-eicosenoyl)-2-(9Z,12Z,15Z-octadecatrienoyl)-sn-glycero-3-phosphocholine [outside]
  Mg2+-ATPase, rxn18302; EC 3.6.3.1; dG'0 -6.3 +/- 0.1 kcal/mol (eQuilibrator); MetaCyc 3.6.3.1-RXN; also called ATP phosphohydrolase (phospholipid-flipping); aminophospholipid-transporting ATPase; flippase; phospholipid-translocating ATPase
H2O [inside] + ATP [inside] + 1-(11Z,14Z-eicosadienoyl)-2-(9Z,12Z-octadecadienoyl)-sn-glycero-3-phosphocholine [inside] => ADP [inside] + Phosphate [inside] + H+ [inside] + 1-(11Z,14Z-eicosadienoyl)-2-(9Z,12Z-octadecadienoyl)-sn-glycero-3-phosphocholine [outside]
  Mg2+-ATPase, rxn18303; EC 3.6.3.1; dG'0 -6.3 +/- 0.1 kcal/mol (eQuilibrator); MetaCyc 3.6.3.1-RXN; also called ATP phosphohydrolase (phospholipid-flipping); aminophospholipid-transporting ATPase; flippase; phospholipid-translocating ATPase
H2O [inside] + ATP [inside] + 1-(11Z,14Z-eicosadienoyl)-2-(9Z,12Z,15Z-octadecatrienoyl)-sn-glycero-3-phosphocholine [inside] => ADP [inside] + Phosphate [inside] + H+ [inside] + 1-(11Z,14Z-eicosadienoyl)-2-(9Z,12Z,15Z-octadecatrienoyl)-sn-glycero-3-phosphocholine [outside]
  Mg2+-ATPase, rxn18304; EC 3.6.3.1; dG'0 -6.3 +/- 0.1 kcal/mol (eQuilibrator); MetaCyc 3.6.3.1-RXN; also called ATP phosphohydrolase (phospholipid-flipping); aminophospholipid-transporting ATPase; flippase; phospholipid-translocating ATPase
H2O [inside] + ATP [inside] + 1-(11Z,14Z,17Z-eicosatrienoyl)-2-(9Z,12Z,15Z-octadecatrienoyl)-sn-glycero-3-phosphocholine [inside] => ADP [inside] + Phosphate [inside] + H+ [inside] + 1-(11Z,14Z,17Z-eicosatrienoyl)-2-(9Z,12Z,15Z-octadecatrienoyl)-sn-glycero-3-phosphocholine [outside]
  Mg2+-ATPase, rxn18305; EC 3.6.3.1; dG'0 -6.3 +/- 0.1 kcal/mol (eQuilibrator); MetaCyc 3.6.3.1-RXN; also called ATP phosphohydrolase (phospholipid-flipping); aminophospholipid-transporting ATPase; flippase; phospholipid-translocating ATPase
H2O [inside] + ATP [inside] + 1-(13Z-docosenoyl)-2-(9Z-octadecenoyl)-sn-glycero-3-phosphocholine [inside] => ADP [inside] + Phosphate [inside] + H+ [inside] + 1-(13Z-docosenoyl)-2-(9Z-octadecenoyl)-sn-glycero-3-phosphocholine [outside]
  Mg2+-ATPase, rxn18306; EC 3.6.3.1; dG'0 -6.3 +/- 0.1 kcal/mol (eQuilibrator); MetaCyc 3.6.3.1-RXN; also called ATP phosphohydrolase (phospholipid-flipping); aminophospholipid-transporting ATPase; flippase; phospholipid-translocating ATPase
H2O [inside] + ATP [inside] + 1-22:0-2-18:2-phosphatidylcholine [inside] => ADP [inside] + Phosphate [inside] + H+ [inside] + 1-22:0-2-18:2-phosphatidylcholine [outside]
  Mg2+-ATPase, rxn18307; EC 3.6.3.1; dG'0 -6.3 +/- 0.1 kcal/mol (eQuilibrator); MetaCyc 3.6.3.1-RXN; also called ATP phosphohydrolase (phospholipid-flipping); aminophospholipid-transporting ATPase; flippase; phospholipid-translocating ATPase
H2O [inside] + ATP [inside] + 1-22:0-2-18:3-phosphatidylcholine [inside] => ADP [inside] + Phosphate [inside] + H+ [inside] + 1-22:0-2-18:3-phosphatidylcholine [outside]
  Mg2+-ATPase, rxn18308; EC 3.6.3.1; dG'0 -6.3 +/- 0.1 kcal/mol (eQuilibrator); MetaCyc 3.6.3.1-RXN; also called ATP phosphohydrolase (phospholipid-flipping); aminophospholipid-transporting ATPase; flippase; phospholipid-translocating ATPase
H2O [inside] + ATP [inside] + 1-(13Z-docosenoyl)-2-(9Z,12Z,15Z-octadecatrienoyl)-sn-glycero-3-phosphocholine [inside] => ADP [inside] + Phosphate [inside] + H+ [inside] + 1-(13Z-docosenoyl)-2-(9Z,12Z,15Z-octadecatrienoyl)-sn-glycero-3-phosphocholine [outside]
  Mg2+-ATPase, rxn18309; EC 3.6.3.1; dG'0 -6.3 +/- 0.1 kcal/mol (eQuilibrator); MetaCyc 3.6.3.1-RXN; also called ATP phosphohydrolase (phospholipid-flipping); aminophospholipid-transporting ATPase; flippase; phospholipid-translocating ATPase